Pathway figure: Glycine/serine/tryptophan metabolism
Paper: “Molecular pigeon” network of lncRNA and miRNA: decoding metabolic reprogramming in patients with lung cancer. Mingxiao Li, et al. Front Oncol. 2025;15(NA). PMC12310638, F5
Possible Homo sapiens genes, matched automatically to the figure's text: ROR1-AS1, IGF2BP1, UCA1, GPX4, ATF4, GLS, PSAT1, MEG8, NAMPT, PHGDH, TDO2, IDO2, IDO1, MEG3, ITGB2-AS1, FOSL2
Possible Mus musculus genes, matched automatically to the figure's text: Igf2bp1, Gpx4, Atf4, Gls, Psat1, Nampt, Phgdh, Gm15290, Tdo2, Ido2, Ido1, Meg3, Fosl2

Caption: Glycine/serine/tryptophan metabolism. This chart describes the regulatory mechanism of different LncRNAs in the reprogramming of glycine/serine/tryptophan metabolism in tumor cells. Similar to its role in glutamine metabolism, lncRNA also affects the expression level of metabolic enzymes in glycine/serine/tryptophan, maintains the balance of glycine/serine concentration inside and outside the cell, and mediates fibroblast-tumor cell interaction in TME, which also provides novel insights for clinical diagnosis and treatment of lung cancer. The following is a supplement to the specific mechanism shown in the figure: the xc(-) system comprises the SLC3A2 and SLC7A11 subunits; The lnc T-UCR Uc.339/miR-339/SLC7A11 axis serves as a factor influencing ferroptosis in lung adenocarcinoma and promotes the proliferation, migration, and invasion of tumor cells; LncRNA UCA1 targets miR-495 to indirectly regulate NRF2 expression in cisplatin-resistant NSCLC cells; LncRNA MEG8 drives NSCLC progression in vivo via the miR-15a/b-5p/PSAT1 axis; In lung cancer cells, lncRNA Gm15290 mediates serine - to - glycine conversion via SHMT2 and is regulated by lncRNA Gm15290 as a downstream target; ITGB2-AS1 is aberrantly expressed in the tumor tissue and cisplatin-resistant tissue of NSCLC patients. It regulates NAMPT expression by interacting with transcription factor FOSL2 and affects the production of ferroptosis - related proteins, including GPX4 and SLC7A11, by targeting p53 downstream; In NSCLC, LncRNA MEG3 is low - expressed. It can bind miR - 543 as a ceRNA and affects autophagy of lung cancer cells by regulating the IDO pathway; LncRNA ROR1-AS1 exists in cancer-associated fibroblast (CAF) exosomes, interacts with the N6-methyladenosine (m6A) reader IGF2BP1 to enhance SLC7A11 mRNA stability, and suppresses ferroptosis. The image is created with Figdraw
